Biliary Cirrhosis, Secondary
Organism: Homo sapiens
Source: DisGeNet, disease

Members (33):
1. ABCB4, ABCC2, ABCG2, CCL5, CD3D, CD80, CDH5, CLEC16A, CXCL10, CXCL9, CXCR5, DENND1B, ENTPD2, HIF1A, ICAM3, IGFBP1, IL12A, IL12B, IL7R, KRT7, LOX, LOXL2, MMEL1, NFKB1, NSA2, SLC4A2, SLC51A, SLC51B, SPIB, STAT4, TNFRSF1A, TYK2, UBD